Organism: Rickettsia africae (strain ESF-5)

Sub-pathway: glycine from L-serine
Step 1 of 1: Serine hydroxymethyltransferase, gene glyA (RAF_ORF1044), UniProt C3PLL9, EC 2.1.2.1
  (6R)-5,10-methylene-5,6,7,8-tetrahydrofolate + glycine + H2O = (6S)-5,6,7,8-tetrahydrofolate + L-serine [RHEA:15481]
  Cofactors: pyridoxal 5'-phosphate
  Location: Cytoplasm
  Function: Catalyzes the reversible interconversion of serine and glycine with tetrahydrofolate (THF) serving as the one-carbon carrier. This reaction serves as the major source of one-carbon groups required for the biosynthesis of purines, thymidylate, methionine, and other important biomolecules. Also exhibits THF-independent aldolase activity toward beta-hydroxyamino acids, producing glycine and aldehydes, via a retro-aldol mechanism.
  Evidence for the pathway: by sequence model

Pathway: glycine biosynthesis (amino-acid biosynthesis) in Rickettsia africae (strain ESF-5).
